A KEGG ortholog group

## Functional classification
KEGG Orthology (KO) > Brite Hierarchies > Protein families: signaling and cellular processes > Transporters
Transporters > Other transporters > Electrochemical potential-driven transporters

This ortholog is K+:H+ antiporter subunit KhtU.
KEGG ortholog K26732
Symbol: khtU

## Genes in model organisms
Bacillus subtilis subsp. subtilis 168: yhaU
Mycobacterium tuberculosis H37Rv: kefB

## Cross-references
COG: COG0475
TC: 2.A.37.5

## References
Chandrangsu P et al. Methylglyoxal resistance in Bacillus subtilis: contributions of bacillithiol-dependent and independent pathways. Mol Microbiol 91:706-15 (2014) PMID:24330391
Fujisawa M et al. Modulation of the K+ efflux activity of Bacillus subtilis YhaU by YhaT and the C-terminal region of YhaS. FEMS Microbiol Lett 231:211-7 (2004) PMID:14987767
